Operon: yhbO
Organism: Escherichia coli K-12 MG1655
Source: RegulonDB 14.5
Location: 3298974-3299492, forward strand
Promoter sequences: the transcription start is the capital letter

Genes in order:
1. yhbO (b3153): protein/nucleic acid deglycase 2

Transcription units:
- yhbO; activated by ppGpp; repressed by Rob. Weak evidence, PMID 23421615.
